Ortholog: glutathione S-transferase fosA5
KEGG ortholog K21265
Symbol: fosA5
EC: 2.5.1.18

[Functional classification]
  KEGG Orthology (KO) > Brite Hierarchies > Protein families: signaling and cellular processes > Antimicrobial resistance genes
  Enzymes > 2. Transferases > 2.5  Transferring alkyl or aryl groups, other than methyl groups > 2.5.1  Transferring alkyl or aryl groups, other than methyl groups (only sub-subclass identified to date) > 2.5.1.18  glutathione transferase
  Antimicrobial resistance genes > Gene variants > Fosfomycin resistance genes > Transferases

[Cross-references]
  COG: COG0346

[References]
  Ma Y et al. Characterization of fosA5, a new plasmid-mediated fosfomycin resistance gene in Escherichia coli. Lett Appl Microbiol 60:259-64 (2015) PMID:25441705
